Reaction: diphosphate (MNXM11) + (13S)-edaxadiene (MNXM5355) = tuberculosinyl diphosphate (MNXM1687) + H2O (WATER)
Mass and charge balanced.
Compounds:
- diphosphate (MNXM11; chebi:33019), HO7P2, charge -3, SMILES [H]OP(=O)([O-])OP(=O)([O-])[O-]
- (13S)-edaxadiene (MNXM5355; chebi:63180), C20H34O, charge 0, SMILES C=C[C@@](C)(O)CC[C@@]1(C)[C@@H]2CCCC(C)(C)C2=CC[C@@H]1C
- tuberculosinyl diphosphate (MNXM1687; chebi:58822), C20H33O7P2, charge -3, SMILES C/C(=C\COP(=O)([O-])OP(=O)([O-])[O-])CC[C@@]1(C)[C@@H]2CCCC(C)(C)C2=CC[C@@H]1C
- H2O (WATER; mnx:WATER), H2O, charge 0, SMILES [H]O[H]

The same reaction in each source database:
- MetaCyc: tuberculosinyl diphosphate + H2O => (13S)-isotuberculosinol + diphosphate
- Rhea: tuberculosinyl diphosphate + H2O = (13S)-edaxadiene + diphosphate
- ModelSEED: H2O + Halima-5(6),13-dien-15-yl diphosphate = PPi + H+ + (13S)-Isotuberculosinol

Names: tuberculosinyl diphosphate diphosphohydrolase (isotuberculosinol forming); R09829; Rv3378c; isotuberculosinol synthase; adenosine tuberculosinyltransferase
EC numbers: 2.5.1.153 (adenosine tuberculosinyltransferase); 3.1.7.9 (isotuberculosinol synthase)
Source identifiers: MetaCyc RXN-12814, Rhea 31791, ModelSEED rxn16670
MetaNetX MNXR113231
